# O
Organism: Homo sapiens
Source: CancerGeneCensus, tissue type

Members (37):
- ACVR1, AKT3, AMER1, CASP9, DGCR8, FAM131B, FKBP9, FOXL2, FOXR1, FUBP1, GPC3, H3-3A, H3C11, IDH1, IDH2, KIAA1549, KLF4, KMT2C, MGMT, MYCN, NF1, NF2, PHOX2B, POLR2A, RAP1B, RRAS2, SDHB, SDHC, SDHD, SIX1, SIX2, SMARCE1, SRGAP3, SUFU, TRAF7, WT1, ZNF429